Relations of Homo sapiens DLGAP5 in PhosphoSitePlus, through Pathway Commons

DLGAP5 has its phosphorylation controlled by AURKA [PMID 15987997, 18220336, 18669648, 19276368, 19690332, 19691289 and 15 more]; CDK1 [PMID 15145941, 16964243, 18220336, 18669648, 19276368, 20068231 and 15 more].